Serpinb2: innate immunity interactions
Curated in InnateDB. Organism: Mus musculus.

Cebpb physically associates with Serpinb2 promoter (physical association; Serpinb2 DNA). electrophoretic mobility supershift assay, macrophage, ascites, PMID 23472114